Pathway figure: Deciphering Drug Resistance: Investigating the Emerging Role of Hyaluronan Metabolism and Signaling and Tumor Extracellular Matrix in Cancer Chemotherapy
Paper: Deciphering Drug Resistance: Investigating the Emerging Role of Hyaluronan Metabolism and Signaling and Tumor Extracellular Matrix in Cancer Chemotherapy. Daiana L. Vitale, et al. Int J Mol Sci. 2024 Jul;25(14). PMC11276752, F1
Text mining of the figure suggests these Homo sapiens genes: CD44, UGDH, RHO, UXS1, HAS2, HAS2-AS1, HAS1, HAS3

Caption: (A). Schematic representation of HA synthesis. The figure illustrates the synthesis of UDP-GlcA by the enzyme UGDH, which catalyzes the double oxidation of carbon 6 of glucose to glucuronate, eventually producing 2 NADH molecules. The synthesis of UDP-GlcNAc is achieved through the hexosamine biosynthetic pathway (HBP) or by recycling GlcNAc during HA turnover. The enzyme UXS1 catalyzes the decarboxylation of UDP-GlcA to UDP-Xylose. (B). Schematic representation of CD44, the main HA receptor on the cell surface, and the alternative signaling pathways downstream of CD44, including Ras, PI3K, and Rho. These signaling cascades ultimately lead to the activation of ABC transporters in the nucleus
